Pathway figure: Pathway Express analysis of the host response to IBDV infection in the bursa
Paper: Analysis of the Early Immune Response to Infection by Infectious Bursal Disease Virus in Chickens Differing in Their Resistance to the Disease. Jacqueline Smith, et al. J Virol. 2015 Mar 1;89(5):2469-2482. PMC4325706, F4
Automatic matches of the figure's words to Homo sapiens gene names (unchecked): BCR, BOLL, DAO, BCL10, CD19

Caption: Pathway Express analysis of the host response to IBDV infection in the bursa. Many genes in the B cell receptor signaling pathway (A) are downregulated (blue), as are many genes involved in the cell cycle (B).
